Hierarchy: Carcinogens
KEGG BRITE hierarchy br08008

[Group 1: Carcinogenic to humans]
Compounds
  C06800  Aflatoxin B1  Liver, bile duct
  C10998  4-Aminobiphenyl  Urinary bladder
  C08469  Aristolochic acid  Renal pelvis, ureter
  C06269  Arsenic  Lung, skin (malignant neoplasms except melanoma), urinary bladder
  C16442  Asbestos  Larynx, lung, ovary
  C06837  Azathioprine  Skin (malignant neoplasms except melanoma), mesothelium (pleura and peritoneum), leukaemia and/or lymphoma
  C01407  Benzene  Leukaemia and/or lymphoma
  C16444  Benzidine  Urinary bladder
  C07535  Benzo[a]pyrene
  C16460  Beryllium  Lung
  C19158  Bis(chloromethyl) ether  Lung
  C06862  Busulfan  Leukaemia and/or lymphoma
  C16450  1,3-Butadiene  Leukaemia and/or lymphoma
  C01413  Cadmium  Lung
  C06900  Chlorambucil  Leukaemia and/or lymphoma
  C16446  Chlornaphazine  Urinary bladder
  C19160  Chloromethyl methyl ether  Lung
  C19161  Chromium (VI)  Lung
  C16451  Coal-tar pitch  Lung, skin (malignant neoplasms except melanoma)
  C07888  Cyclophosphamide  Urinary bladder, leukaemia and/or lymphoma
  C06933  Cyclophosphamide hydrate  Urinary bladder, leukaemia and/or lymphoma
  C05086  Cyclosporin A  Skin (malignant neoplasms except melanoma), leukaemia and/or lymphoma, multiple sites (unspecified)
  C07620  Diethylstilbestrol  Breast, vagina, uterine cervix
  C19163  Erionite  Mesothelium (pleura and peritoneum)
  C00469  Ethanol
  C06548  Ethylene oxide
  C01576  Etoposide (in combination with cisplatin and bleomycin)  Leukaemia and/or lymphoma
  C00067  Formaldehyde  Nasopharynx, leukaemia and/or lymphoma
  C07122  Melphalan  Leukaemia and/or lymphoma
  C01864  Methoxsalen (plus ultraviolet A radiation)  Skin (malignant neoplasms except melanoma)
  C10999  4,4'-Methylene-bis-(2-chloroaniline)
  C02227  2-Naphthylamine  Urinary bladder
  C16452  N'-Nitrosonornicotine
  C16453  4-(N-Nitrosomethylamino)-1-(3-pyridyl)-1-butanone
  C14573  3,3',4,4',5-Pentachlorobiphenyl
  C18106  2,3,4,7,8-Pentachlorodibenzofuran
  C07591  Phenacetin  Renal pelvis, ureter
  C19162  Phosphorus-32  Leukaemia and/or lymphoma
  C19159  Plutonium  Liver, bile duct, lung, bone
  C16455  Radium-224  Bone
  C16456  Radium-226  Nasal cavity, paranasal sinus, bone
  C16457  Radium-228  Nasal cavity, paranasal sinus, bone
  C16454  Radon-222  Lung
  C07640  Semustine  Leukaemia and/or lymphoma
  C16458  Shale oils  Skin (malignant neoplasms except melanoma)
  C16459  Crystalline silica  Lung
  C19164  Sulfur mustard  Lung
  C07108  Tamoxifen  Endometrium
  C07557  2,3,7,8-Tetrachlorodibenzodioxin
  C07641  Thiotepa  Leukaemia and/or lymphoma
  C19157  Thorium-232  Liver, bile duct, gallbladder, leukaemia and/or lymphoma
  C14403  o-Toluidine  Urinary bladder
  C19557  Treosulfan  Leukaemia and/or lymphoma
  C06793  Vinyl chloride  Liver, bile duct
Exposure circimstances / Environment
  Acid mists, strong inorganic  Larynx
  Alcoholic beverages  Oral cavity, pharynx, oesophagus, colon, rectum, liver, bile duct, larynx, breast
  Aluminium production  Lung, urinary bladder
  Auramine production  Urinary bladder
  Benzidine, dyes metabolized to
  Coal, indoor emissions from household combustion of  Lung
  Coal gasification  Lung
  Coal-tar distillation  Skin (malignant neoplasms except melanoma)
  Coke production  Lung
  Ethanol in alcoholic beverages
  Haematite mining (underground)
  Ionizing radiation (all types)
  Iron and steel founding (occupational exposure during)  Lung
  Isopropyl alcohol manufacture using strong acids  Nasal cavity, paranasal sinus
  Leather dust  Nasal cavity, paranasal sinus
  Magenta production  Urinary bladder
  Methoxsalen (8-methoxypsoralen) plus ultraviolet A radiation
  Neutron radiation
  Painter (occupational exposure as a)  Lung, mesothelium (pleura and peritoneum), urinary bladder
  Radioiodines, including iodine-131  Thyroid
  Radionuclides, alpha-particle-emitting, internally deposited
  Radionuclides, beta-particle-emitting, internally deposited
  Rubber manufacturing industry  Stomach, lung, urinary bladder, leukaemia and/or lymphoma
  Solar radiation  Skin (melanoma), skin (malignant neoplasms except melanoma)
  Soot (as found in occupational exposure of chimney sweeps)  Lung, skin (malignant neoplasms except melanoma)
  Ultraviolet radiation (wavelengths 100-400 nm, encompassing UVA, UVB, and UVC)
  Ultraviolet-emitting tanning devices  Skin (melanoma), eye
  X- and Gamma-Radiation  Salivary gland, oesophagus, stomach, colon, rectum, lung, bone, skin (malignant neoplasms except melanoma), breast, kidney, urinary bladder, brain, central nervous system, thyroid, leukaemia and/or lymphoma, multiple sites (unspecified)
Infection
  Clonorchis sinensis (infection with)  Liver, bile duct
  Epstein-Barr virus [VGNM:NC_007605 NC_009334]  Nasopharynx, leukaemia and/or lymphoma
  Helicobacter pylori (infection with) [GN:hpy hpj hpa]  Stomach, leukaemia and/or lymphoma
  Hepatitis B virus (chronic infection with) [VGNM:NC_003977]  Liver, bile duct
  Hepatitis C virus (chronic infection with) [VGNM:NC_004102]  Liver, bile duct, leukaemia and/or lymphoma
  Human immunodeficiency virus type 1 (infection with)  Anus, endothelium (Kaposi sarcoma), uterine cervix, eye, leukaemia and/or lymphoma
  Human papillomavirus types 16, 18, 31, 33, 35, 39, 45,51, 52, 56, 58, 59  Uterine cervix, oral cavity・tonsil・pharynx・anus・ vulva・vagina・penes (type 16)
  Human T-cell lymphotropic virus type I  Leukaemia and/or lymphoma
  Kaposi sarcoma herpesvirus  Endothelium (Kaposi sarcoma), leukaemia and/or lymphoma
  Opisthorchis viverrini (infection with)  Liver, bile duct
  Schistosoma haematobium (infection with)  Urinary bladder
Mixtures / Group of agents
  Acetaldehyde associated with consumption of alcoholic beverages  Digestive tract, upper, oesophagus
  Aflatoxins  Liver, bile duct
  Aristolochic acid, plants containing  Renal pelvis, ureter
  Arsenic and inorganic arsenic compounds  Lung, skin (malignant neoplasms except melanoma)
  Beryllium and beryllium compounds  Lung
  Betel quid with tobacco  Oral cavity, pharynx, oesophagus
  Betel quid without tobacco  Oral cavity, oesophagus
  Cadmium and cadmium compounds  Lung
  Chromium (VI) compounds  Lung
  Etoposide in combination with cisplatin and bleomycin  Leukaemia and/or lymphoma
  Fission products, including strontium-90  Leukaemia and/or lymphoma, multiple sites (unspecified)
  Nickel compounds  Nasal cavity, paranasal sinus, lung
  Phenacetin, analgesic mixtures containing  Renal pelvis, ureter
  Radium-224 and its decay products
  Radium-226 and its decay products  Nasal cavity, paranasal sinus
  Radium-228 and its decay products  Nasal cavity, paranasal sinus
  Radon-222 and its decay products  Lung
  Shale oils
  Silica dust, crystalline, in the form of quartz or cristobalite  Lung
  Thorium-232 and its decay products  Liver, bile duct, gallbladder, leukaemia and/or lymphoma
Others
  Alcoholic beverage
  Areca nut
  Estrogen therapy, postmenopausal  Endometrium, ovary
  Estrogen-progestogen menopausal therapy (combined)  Breast, endometrium
  Estrogen-progestogen oral contraceptives (combined)  Liver, bile duct, breast, uterine cervix
  Mineral oils, untreated or mildly treated  Skin (malignant neoplasms except melanoma)
  MOPP and other combined chemotherapy including alkylating agents  Lung, leukaemia and/or lymphoma
  Salted fish, Chinese-style  Nasopharynx
  Tobacco, smokeless  Oral cavity, oesophagus, pancreas
  Tobacco smoke,second-hand  Lung
  Tobacco smoking  Oral cavity, pharynx, nasopharynx, oesophagus, stomach, colon, rectum, liver, bile duct, pancreas, nasal cavity, paranasal sinus, larynx, lung, uterine cervix, ovary, kidney, renal pelvis, ureter, urinary bladder, leukaemia and/or lymphoma
  Wood dust  Nasopharynx, nasal cavity, paranasal sinus

[Group 2A: Probably carcinogenic to humans]
Compounds
  C01659  Acrylamide
  C01661  Adriamycin
  C11262  5-Azacytidine
  C19165  Benzal chloride
  C19166  Benzotrichloride
  C19167  Benzyl chloride
  C19168  Benzoyl chloride
  C06873  Carmustine
  C18754  Captafol
  C00918  Chloramphenicol
  C19169  4-Chloro-ortho-toluidine
  C19170  Chlorozotocin
  C06911  Cisplatin
  C19171  Cobalt
  C19172  Creosotes
  C19173  Cyclopenta[cd]pyrene
  C19220  Dibenz[a,j]acridine
  C14325  Dibenz[a,h]anthracene
  C19174  Dibenzo[a,l]pyrene
  C14706  Diethyl sulfate
  C19175  Dimethylcarbamoyl chloride
  C19176  1,2-Dimethylhydrazine
  C19177  Dimethyl sulfate
  C14449  Epichlorohydrin
  C01537  Ethyl carbamate
  C11088  Ethylene dibromide
  C10920  Glycidol
  C19179  Indium phosphide
  C19180  IQ
  C07079  Lomustine
  C01557  5-Methoxypsoralen
  C19181  Methyl methanesulfonate
  C14592  N-Methyl-N'-nitro-N-nitrosoguanidine
  C14595  N-Methyl-N-nitrosourea
  C07115  Nitrogen mustard
  C14422  N-Nitrosodiethylamine
  C14704  N-Nitrosodimethylamine
  C19597  2-Nitrotoluene
  C19178  N-Nitroso-N-ethylurea
  C07376  Procarbazine hydrochloride
  C02083  Styrene oxide
  C11153  Teniposide
  C06789  Tetrachloroethene
  C06790  Trichloroethene  Kidney
  C14400  1,2,3-Trichloropropane
  C19182  Tris(2,3-dibromopropyl) phosphate
  C19184  Vinyl bromide
  C19185  Vinyl fluoride
Mixtures / Group of agents
  Androgenic steroids
  alpha-Chlorinated toluenes
  Cobalt metal with tungsten carbide
  Lead compounds, inorganic
  Non-arsenical insecticides (occupational exposures in spraying and application of)
  Polychlorinated biphenyls
Exposure circimstances / Environment
  Art glass, glass containers and pressed ware (manufacture of)
  Biomass fuel (primarily wood), indoor emissions from household combustion of
  Carbon electrode manufacture
  Engine exhaust, diesel  Lung
  Hairdresser or barber (occupational exposure as a)
  Nitrate or nitrite (ingested) under conditions that result in endogenous nitrosation
  Petroleum refining (occupational exposures in)
  Shiftwork that involves circadian disruption
Infection
  Human papillomavirus type 68
Others
  Mate, hot

[Group 2B: Possibly carcinogenic to humans]
Compounds
  C19186  A-alpha-C
  C00084  Acetaldehyde
  C06244  Acetamide
  C01998  Acrylonitrile
  C19558  AF-2
  C16756  Aflatoxin M1  Liver, bile duct
  C19187  para-Aminoazobenzene
  C19188  ortho-Aminoazotoluene
  C19211  1-Amino-2,4-dibromoanthraquinone
  C19189  2-Amino-5-(5-nitro-2-furyl)-1,3,4-thiadiazole
  C01553  Amsacrine
  C19191  ortho-Anisidine
  C16207  Anthraquinone
  C19192  Antimony trioxide
  C19019  Aramite
  C19193  Auramine
  C19194  Azaserine
  C11687  Aziridine
  C19195  Benz[j]aceanthrylene
  C14317  Benz[a]anthracene
  C14320  Benzo[b]fluoranthene
  C19196  Benzo[j]fluoranthene
  C14321  Benzo[k]fluoranthene
  C14512  Benzofuran
  C19197  Benzo[c]phenanthrene
  C06354  Benzophenone
  C19198  Benzyl violet 4B
  C19199  2,2-Bis(bromomethyl)propane-1,3-diol
  C03690  Bis(2-ethylhexyl)phthalate
  C19200  Bitumens
  C15773  Bleomycin
  C19212  Bromochloroacetic acid
  C14708  Bromodichloromethane
  C15469  Butylated hydroxyanisole
  C19201  beta-Butyrolactone
  C01481  Caffeate
  C19202  Carbon black
  C07561  Carbon tetrachloride
  C00090  Catechol
  C14176  Chlordane
  C01792  Chlordecone
  C19204  Chlorendic acid
  C14450  4-Chloroaniline
  C19205  3-Chloro-4-(dichloromethyl)-5-hydroxy-2(5H)-furanone
  C13827  Chloroform
  C19206  1-Chloro-2-methylpropene
  C19207  4-Chloro-ortho-phenylenediamine
  C19208  Chloroprene
  C11037  Chlorothalonil
  C14222  Chrysene
  C19209  CI Acid red 114
  C19210  CI Basic red 9
  C19213  CI Direct Blue 15
  C19214  Citrus Red No.2
  C19215  Cobalt sulfate
  C19216  para-Cresidine
  C14396  Cumene
  C01418  Cycasin
  C06936  Dacarbazine
  C10312  Danthron
  C01907  Daunorubicin
  C04623  DDT
  C19217  N,N'-Diacetylbenzidine
  C19218  2,4-Diaminoanisole
  C14759  4,4'-Diaminodiphenyl ether
  C14401  2,4-Diaminotoluene
  C19219  Dibenz[a,h]acridine
  C20122  Dibenz[c,h]acridine
  C19221  7H-Dibenzo[c,g]carbazole
  C19222  Dibenzo[a,h]pyrene
  C19223  Dibenzo[a,i]pyrene
  C20123  Dibromoacetic acid
  C19396  Dibromoacetonitrile
  C14336  1,2-Dibromo-3-chloropropane
  C19224  2,3-Dibromo-1-propanol
  C11149  Dichloroacetate
  C07092  1,4-Dichlorobenzene
  C19225  3,3'-Dichlorobenzidine
  C19226  3,3'-Dichloro-4,4'-diaminodiphenyl ether
  C06752  1,2-Dichloroethane
  C02271  Dichloromethane
  C14399  1,3-Dichloro-2-propanol
  C18627  1,3-Dichloropropene
  C14430  Dichlorvos
  C06772  Diethanolamine
  C03690  Di(2-ethylhexyl)phthalate
  C19227  1,2-Diethylhydrazine
  C19228  Diglycidyl resorcinol ether
  C19229  Dihydrosafrole
  C19230  Diisopropyl sulfate
  C19231  3,3'-Dimethoxybenzidine
  C03764  para-(Dimethylamino)azobenzene
  C19232  trans-2-[(Dimethylamino)methylimino]-5-[2-(5-nitro-2- furyl)-vinyl]-1,3,4-oxadiazole
  C11004  2,6-Dimethylaniline
  C07308  Dimethylarsinate
  C14443  3,3'-Dimethylbenzidine
  C19233  1,1-Dimethylhydrazine
  C19234  3,7-Dinitrofluoranthene
  C19235  3,9-Dinitrofluoranthene
  C14424  1,6-Dinitropyrene
  C14423  1,8-Dinitropyrene
  C11006  2,4-Dinitrotoluene
  C11008  2,6-Dinitrotoluene
  C14440  1,4-Dioxane
  C19236  Disperse Blue 1
  C19237  1,2-Epoxybutane
  C19238  Ethyl acrylate
  C07111  Ethylbenzene
  C19239  Ethyl methanesulfonate
  C19241  Fumonisin B1
  C19242  Fumonisin B2
  C19243  Fusarin C
  C19240  Nifurthiazole
  C14275  Furan
  C19244  Glu-P-1
  C19245  Glu-P-2
  C19246  Glycidaldehyde
  C06686  Griseofulvin
  C19247  HC Blue No.1
  C14185  Heptachlor
  C11042  Hexachlorobenzene
  C19248  Hexachloroethane
  C19249  2,4-Hexadienal
  C19250  Hexamethylphosphoramide
  C05361  Hydrazine
  C02980  1-Hydroxyanthraquinone
  C19251  Indeno[1,2,3-cd]pyrene
  C13774  Iron dextran
  C16521  Isoprene
  C10341  Lasiocarpine
  C06696  Lead
  C19267  Levofuraltadone
  C19252  Magenta
  C19253  MeA-alpha-C
  C08150  Medroxyprogesterone acetate
  C19254  MeIQ
  C19255  MeIQx
  C19256  Merphalan
  C07294  Methylarsonate
  C19257  2-Methylaziridine
  C19258  Methylazoxymethanol acetate
  C19259  5-Methylchrysene
  C19260  4,4'-Methylene bis(2-methylaniline)
  C14288  4,4'-Methylenedianiline
  C10454  Methyleugenol
  C19261  2-Methylimidazole
  C19262  4-Methylimidazole
  C19263  Methyl isobutyl ketone
  C19264  2-Methyl-1-nitroanthraquinone
  C19301  N-Methyl-N-nitrosourethane
  C19265  Methylthiouracil
  C14135  4,4'-Methylenebis(N,N-dimethylaniline)
  C07203  Metronidazole
  C19266  Michler's ketone
  C05371  Microcystin-LR
  C14184  Mirex
  C06681  Mitomycin
  C11195  Mitoxantrone
  C18676  3-Monochloro-1,2-propanediol
  C10350  Monocrotaline
  C11371  Nafenopin
  C00829  Naphthalene
  C00291  Nickel  Nasal cavity, paranasal sinus, lung
  C19268  Niridazole
  C14695  Nitrilotriacetic acid
  C19269  5-Nitroacenaphthene
  C19270  2-Nitroanisole
  C06813  Nitrobenzene
  C19271  6-Nitrochrysene
  C11065  Nitrofen
  C10923  2-Nitrofluorene
  C19272  Nifuradene
  C19273  N-[4-(5-Nitro-2-furyl)-2-thiazolyl]acetamide
  C19274  Nitrogen mustard N-oxide
  C19275  Nitromethane
  C02116  2-Nitropropane
  C14421  1-Nitropyrene
  C19276  4-Nitropyrene
  C19277  N-Nitrosodi-n-butylamine
  C19278  N-Nitrosodiethanolamine
  C19279  N-Nitrosodi-n-propylamine
  C19280  3-(N-Nitrosomethylamino)propionitrile
  C19281  N-Nitrosomethylethylamine
  C19282  N-Nitrosomethylvinylamine
  C19283  N-Nitrosomorpholine
  C19284  N-Nitrosopiperidine
  C19285  N-Nitrosopyrrolidine
  C19286  N-Nitrososarcosine
  C09955  Ochratoxin A
  C19287  Oil Orange SS
  C07359  Oxazepam
  C19288  Palygorskite (fibre > 5 micrometres)
  C19289  Panfuran S
  C19290  Phenazopyridine hydrochloride
  C07434  Phenobarbital
  C14286  Phenolphthalein
  C07436  Phenoxybenzamine hydrochloride
  C19291  Phenyl glycidyl ether
  C07443  Phenytoin
  C16038  PhIP
  C19203  Poligeenan
  C19293  Ponceau 3R
  C19294  Ponceau MX
  C19295  Potassium bromate
  C19296  1,3-Propane sultone
  C19297  Propiolactone
  C15508  1,2-Propylene oxide
  C07569  Propylthiouracil
  C10375  Riddelline
  C10490  Safrole
  C19298  Sodium ortho-phenylphenate
  C00961  Sterigmatocystin
  C07313  Streptozocin
  C07083  Styrene
  C19096  Sulfallate
  C19292  Talc
  C19299  Tetrafluoroethylene
  C19300  Tetranitromethane
  C19302  Thioacetamide
  C19303  4,4'-Thiodianiline
  C19304  Thiouracil
  C13409  Titanium dioxide
  C19560  Toluene diisocyanates
  C15470  Toxaphene
  C19305  Trichlormethine
  C19306  Trp-P-1
  C14416  Trp-P-2
  C19307  Trypan Blue
  C11686  Uracil mustard
  C19308  Vanadium pentoxide
  C19309  Vinyl acetate
  C19310  4-Vinylcyclohexene
  C19311  4-Vinylcyclohexene diepoxide
  C07207  Zalcitabine
  C07210  Zidovudine
Mixtures / Group of agents
  Bitumens, extracts of steam-refined and air-refined
  Bitumens, hard, and their emissions during mastic asphalt work
  Chlorinated paraffins of average carbon chain length C12 and average degree of chlorination approximately 60%
  Chlorophenoxy herbicides
  Cobalt and cobalt compounds
  Cobalt metal without tungsten carbide
  Cobalt sulfate and other soluble cobalt(II) salts
  Coconut oil diethanolamine condensate
  Fusarium moniliforme, toxins derived from (fumonisin B1, fumonisin B2, and fusarin C)
  Hexachlorocyclohexanes
  Magnetic fields, extremely low-frequency
  Methylmercury compounds
  Nickel, metallic and alloys
  Polybrominated biphenyls
  Polychlorophenols and their sodium salts (mixed exposures)
  Progestins
  Progestogen-only contraceptives
  Talc-based body powder (perineal use of)
Exposure circimstances / Environment
  Carpentry and joinery
  Diesel fuel, marine
  Dry cleaning (occupational exposures in)
  Engine exhaust, gasoline
  Firefighter (occupational exposure as a)
  Fuel oils, residual (heavy)
  Gasoline
  Printing processes (occupational exposures in)
  Radiofrequency electromagnetic fields
  Refractory ceramic fibres
  Textilemanufacturing industry (work in)
  Welding fumes  Eye
Infection
  Human immunodeficiency virus type 2 (infection with)
  Human papillomavirus types 5 and 8 (in patients with epidermodysplasia verruciformis)
  Human papillomavirus types 26, 53, 66, 67, 70, 73, 82
  Human papillomavirus types 30, 34, 69, 85, 97
  Schistosoma japonicum (infection with)
Others
  Bracken fern
  Coffee (urinary bladder)
  Pickled vegetables (traditional in Asia)
  Special-purpose fibres such as E-glass and '475' glass fibres
  Surgical implants and other foreign bodies

[Group 3: Not classifiable as to its carcinogenicity to humans]
Compounds
  C19312  Acenaphthene
  C19314  Acepyrene
  C06810  Acyclovir
  C19315  Acridine orange
  C19554  Acriflavinium chloride
  C01471  Acrolein
  C00511  Acrylic acid
  C06770  Actinomycin D
  C01550  Agaritine
  C11015  Aldicarb
  C07552  Aldrin
  C19316  Allyl chloride
  C19317  Allyl isothiocyanate
  C19318  Allyl isovalerate
  C14760  Amaranth
  C19319  5-Aminoacenaphthene
  C14444  2-Aminoanthraquinone
  C00568  4-Aminobenzoate
  C19320  1-Amino-2-methylanthraquinone
  C19321  2-Amino-4-nitrophenol
  C19322  2-Amino-5-nitrophenol
  C19323  4-Amino-2-nitrophenol
  C19324  2-Amino-5-nitrothiazole
  C19325  11-Aminoundecanoic acid
  C11261  Amitrole
  C06574  Ampicillin
  C09060  Angelicin (plus ultraviolet A radiation)
  C00292  Aniline
  C19326  para-Anisidine
  C19327  Anthanthrene
  C14315  Anthracene
  C00108  Anthranilate
  C19328  Antimony trisulfide
  C19329  Apholate
  C19330  para-Aramid fibrils
  C19331  Arsenobetaine
  C06551  Atrazine
  C08193  Aurothioglucose
  C19332  2-(1-Aziridinyl)ethanol
  C19333  Aziridyl benzoquinone
  C19334  Azobenzene
  C19335  11H-Benz[bc]aceanthrylene
  C19336  Benz[l]aceanthrylene
  C19337  Benz[a]acridine
  C19338  Benz[c]acridine
  C19339  Benzo[b]chrysene
  C19340  Benzo[g]chrysene
  C19341  Benzo[a]fluoranthene
  C19342  Benzo[ghi]fluoranthene
  C19343  Benzo[a]fluorene
  C14384  Benzo[b]fluorene
  C19344  Benzo[c]fluorene
  C20124  Benzo[b]naphtho[2,1-d]thiophene
  C14318  Benzo[ghi]perylene
  C14435  Benzo[e]pyrene
  C19345  para-Benzoquinone dioxime
  C19346  Benzoyl peroxide
  C15513  Benzyl acetate
  C19347  Bis(1-aziridinyl)morpholinophosphine sulfide
  C14688  Bis(2-chloroethyl)ether
  C19348  1,2-Bis(chloromethoxy)ethane
  C19349  1,4-Bis(chloromethoxymethyl)benzene
  C19350  Bis(2-chloro-1-methylethyl)ether
  C19351  Bis(2,3-epoxycyclopentyl)ether
  C14348  Bisphenol A diglycidyl ether
  C13725  Patent blue
  C19352  Brilliant Blue
  C19353  Bromochloroacetonitrile
  C19354  Bromoethane
  C14707  Bromoform
  C19355  2-Butoxyethanol
  C19356  1-tert-Butoxy-2-propanol
  C10921  Butyl acrylate
  C14693  Butylhydroxytoluene
  C14211  Butylbenzyl phthalate
  C01770  gamma-Butyrolactone
  C07481  Caffeine
  C16778  Cantharidin
  C14438  Captan
  C07491  Carbaryl
  C08060  Carbazole
  C19357  3-Carbethoxypsoralen
  C19358  Carmoisine
  C08818  Carrageenan, native
  C14866  Chloral
  C06899  Chloral hydrate
  C19359  Chloramine
  C14746  Chlordimeform
  C19360  Chloroacetonitrile
  C14574  Chlorobenzilate
  C14692  Chlorodibromomethane
  C19361  Chlorodifluoromethane
  C18248  Chloroethane
  C19362  Chlorofluoromethane
  C19363  3-Chloro-2-methylpropene
  C19365  4-Chloro-meta-phenylenediamine
  C14407  2-Chloronitrobenzene
  C19364  1-Chloro-3-nitrobenzene
  C14456  4-Chloronitrobenzene
  C19365  4-Chloro-meta-phenylenediamine
  C14506  Chlorpropham
  C07625  Chloroquine
  C19366  5-Chloro-ortho-toluidine
  C19367  2-Chloro-1,1,1-trifluoroethane
  C00187  Cholesterol
  C06268  Chromium, metallic
  C19368  Chromium (III)
  C19369  Chrysoidine
  C19370  CI Acid Orange 3
  C19371  CI Acid Orange 20
  C19372  CI Orange G
  C19373  CI Pigment Red 3
  C06952  Cimetidine
  C19374  Cinnamyl anthranilate
  C16765  Citrinin
  C06916  Clofibrate
  C08161  Clomiphene citrate
  C18879  Copper 8-hydroxyquinoline
  C19375  Coronene
  C05851  Coumarin
  C19376  meta-Cresidine
  C19377  Crotonaldehyde
  C19378  Cyclamate
  C19379  Cyclochlorotine
  C00414  Cyclohexanone
  C19380  4H-Cyclopenta[def]chrysene
  C19381  5,6-Cyclopenteno-1,2-benzanthracene
  C19382  D and C Red No. 9
  C07666  Dapsone
  C19383  Decabromodiphenyl oxide
  C10985  Deltamethrin
  C09747  Deoxynivalenol
  C17380  Diacetylaminoazotoluene
  C19094  Diallat
  C19384  1,2-Diamino-4-nitrobenzene
  C19385  1,4-Diamino-2-nitrobenzene
  C19386  2,5-Diaminotoluene
  C06948  Diazepam
  C19387  Diazomethane
  C19388  Dibenz[a,c]anthracene
  C19389  Dibenz[a,j]anthracene
  C07732  Dibenzo-p-dioxin
  C19390  Dibenzo[a,e]fluoranthene
  C19391  13H-Dibenzo[a,g]fluorene
  C19392  Dibenzo[h,rst]pentaphene
  C19393  Dibenzo[a,e]pyrene
  C19394  Dibenzo[e,l]pyrene
  C20125  Dibenzothiophene
  C19395  Dichloroacetonitrile
  C11089  Dichloroacetylene
  C14328  1,2-Dichlorobenzene
  C19397  1,3-Dichlorobenzene
  C19398  trans-1,4-Dichlorobutene
  C19399  2,6-Dichloro-para-phenylenediamine
  C19034  1,2-Dichloropropane
  C14301  Dicofol
  C06953  Didanosine
  C13718  Dieldrin
  C14240  Di(2-ethylhexyl) adipate
  C19400  N,N'-Diethylthiourea
  C19401  Dihydroaceanthrylene
  C19289  Dihydroxymethylfuratrizine
  C19402  Dimethoxane
  C19403  3,3'-Dimethoxybenzidine-4,4'-diisocyanate
  C19404  4,4'-Dimethylangelicin (plus ultraviolet A radiation)
  C19405  4,5'-Dimethylangelicin (plus ultraviolet A radiation)
  C02846  N,N-Dimethylaniline
  C03134  N,N-Dimethylformamide
  C19406  Dimethyl hydrogen phosphite
  C19407  1,4-Dimethylphenanthrene
  C19408  1,3-Dinitropyrene
  C19409  Dinitrosopentamethylenetetramine
  C19410  3,5-Dinitrotoluene
  C19411  2,4'-Diphenyldiamine
  C19412  Disperse Yellow 3
  C01692  Disulfiram
  C06831  Dithranol
  C19413  Doxefazepam
  C19414  Doxylamine succinate
  C14296  Droloxifene
  C19415  Dulcin
  C18124  Endrin
  C19416  Eosin
  C19417  3,4-Epoxy-6-methylcyclohexylmethyl-3,4-epoxy-6- methylcyclo-hexanecarboxylate
  C19418  cis-9,10-Epoxystearic acid
  C06981  Estazolam
  C07665  Ethionamide
  C06547  Ethylene
  C19419  Ethylene sulfide
  C14398  Ethylenethiourea
  C19420  2-Ethylhexyl acrylate
  C19421  Ethyl selenac
  C19570  Ethyl tellurac
  C10453  Eugenol
  C19422  Evans blue
  C19423  Fast Green FCF
  C18937  Fenaminosulf
  C10988  Fenvalerate
  C11223  Ferbam
  C19424  Ferric oxide
  C18853  Fluometuron
  C19425  Fluoranthene
  C07715  Fluorene
  C07649  5-Fluorouracil
  C07999  Furazolidone
  C14279  Furfural
  C07017  Furosemide
  C19583  Fusarenone X
  C07020  Gemfibrozil
  C19426  Glycidyl oleate
  C19427  Glycidyl stearate
  C19428  Guinea Green B
  C08305  Gyromitrin
  C19555  Hematite  Lung
  C19429  HC Blue No. 2
  C19430  HC Red No. 3
  C19431  HC Yellow No. 4
  C11091  Hexachlorobutadiene
  C08039  Hexachlorophene
  C01319  Hg
  C19432  Hycanthone mesylate
  C07040  Hydralazine
  C01327  Hydrochloric acid
  C07041  Hydrochlorothiazide
  C00027  Hydrogen peroxide
  C00530  Hydroquinone
  C19433  4-Hydroxyazobenzene
  C19434  8-Hydroxyquinoline
  C19435  Hydroxysenkirkine
  C07044  Hydroxyurea
  C19436  Iron-dextrin complex
  C19437  Iron sorbitex
  C10333  Isatidine
  C07054  Isoniazid
  C07047  Isophosphamide
  C01845  Isopropyl alcohol
  C10472  Isosafrole
  C10339  Jacobine
  C05903  Kaempferol
  C14516  Kojic acid
  C19438  Lauroyl peroxide
  C19439  Light Green SF
  C06099  d-Limonene
  C16763  Luteoskyrin
  C07497  Malathion
  C18474  Maleic hydrazide
  C19440  Malonaldehyde
  C15231  Maneb
  C19441  Mannomustine dihydrochloride
  C19442  Medphalan
  C08737  Melamine
  C02380  6-Mercaptopurine
  C07190  Methimazole
  C01937  Methotrexate
  C11043  Methoxychlor
  C19443  Methyl acrylate
  C19444  5-Methylangelicin (plus ultraviolet A radiation)
  C18447  Methyl bromide
  C11344  Methyl tert-butyl ether
  C19445  Methyl carbamate
  C19446  Methyl chloride
  C19447  1-Methylchrysene
  C19448  2-Methylchrysene
  C19449  3-Methylchrysene
  C19450  4-Methylchrysene
  C19451  6-Methylchrysene
  C19452  N-Methyl-N,4-dinitrosoaniline
  C19453  4,4'-Methylenediphenyl diisocyanate
  C19454  2-Methylfluoranthene
  C19455  3-Methylfluoranthene
  C00546  Methylglyoxal
  C18448  Methyl iodide
  C14527  Methyl methacrylate
  C19456  N-Methylolacrylamide
  C14228  Methyl parathion
  C19457  1-Methylphenanthrene
  C19458  7-Methylpyrido[3,4-c]psoralen
  C19459  Methyl red
  C19460  Methyl selenac
  C19087  Monuron
  C14452  Morpholine
  C19461  Musk ambrette
  C19462  Musk xylene
  C19463  1,5-Naphthalenediamine
  C19464  1,5-Naphthalene diisocyanate
  C19465  Naphtho[1,2-b]fluoranthene
  C19466  Naphtho[2,1-a]fluoranthene
  C19467  Naphtho[2,3-e]pyrene
  C14790  1-Naphthylamine
  C19136  alpha-Naphthylthiourea
  C19468  Nithiazide
  C19469  5-Nitro-ortho-anisidine
  C19470  9-Nitroanthracene
  C19471  7-Nitrobenz[a]anthracene
  C19472  6-Nitrobenzo[a]pyrene
  C19473  4-Nitrobiphenyl
  C14406  3-Nitrofluoranthene
  C08042  Nitrofurazone
  C07268  Nitrofurantoin
  C14040  1-Nitronaphthalene
  C19474  2-Nitronaphthalene
  C19475  3-Nitroperylene
  C19476  2-Nitropyrene
  C19477  N'-Nitrosoanabasine
  C19478  N'-Nitrosoanatabine
  C14742  N-Nitrosodiphenylamine
  C19479  para-Nitrosodiphenylamine
  C19480  N-Nitrosofolic acid
  C19481  N-Nitrosoguvacine
  C19482  N-Nitrosoguvacoline
  C19483  N-Nitrosohydroxyproline
  C19484  3-(N-Nitrosomethylamino)propionaldehyde
  C19485  N-Nitrosoproline
  C19486  3-Nitrotoluene
  C14394  4-Nitrotoluene
  C16398  5-Nitro-o-toluidine
  C19487  Nitrovin
  C06080  Nivalenol
  C15713  Nodularin
  C19492  Nylon 6
  C19493  Oestradiol mustard
  C19494  Oxyphenbutazone
  C19288  Palygorskite (fibre < 5 micrometres)
  C06804  Paracetamol
  C08502  Parasorbic acid
  C06604  Parathion
  C16748  Patulin
  C19495  Penicillic acid
  C19496  Pentachloroethane
  C14388  Permethrin
  C19497  Perylene
  C10359  Petasitenine
  C11422  Phenanthrene
  C07431  Phenelzine sulfate
  C19498  Phenicarbazide
  C00146  Phenol
  C07440  Phenylbutazone
  C02454  meta-Phenylenediamine
  C19499  para-Phenylenediamine
  C14694  N-Phenyl-2-naphthylamine
  C02499  2-Hydroxybiphenyl
  C19500  Picene
  C14310  Picloram
  C18880  Piperonyl butoxide
  C19501  Polyacrylic acid
  C19502  Polychloroprene
  C19503  Polyethylene
  C19571  Polymethylene polyphenyl isocyanate
  C19504  Polymethyl methacrylate
  C19505  Polypropylene
  C19506  Polystyrene
  C19507  Polytetrafluoroethylene
  C19598  Polyurethane foams
  C12282  Polyvinyl acetate
  C00980  Polyvinyl alcohol
  C19508  Polyvinyl chloride
  C19509  Polyvinyl pyrrolidone
  C19510  Ponceau SX
  C19511  Potassium bis(2-hydroxyethyl)dithiocarbamate
  C07366  Prazepam
  C19512  Prednimustine
  C07370  Prednisone
  C19513  Pronetalol hydrochloride
  C18887  Propham
  C19514  n-Propyl carbamate
  C11505  Propylene
  C19515  Ptaquiloside
  C14335  Pyrene
  C00747  Pyridine
  C19516  Pyrido[3,4-c]psoralen
  C07391  Pyrimethamine
  C00389  Quercetin
  C00472  para-Quinone
  C14338  Quintozene
  C06539  Reserpine
  C01751  Resorcinol
  C10364  Retrorsine
  C19517  Rhodamine B
  C11177  Rhodamine 6G
  C06688  Rifampicin
  C19518  Ripazepam
  C16764  Rugulosin
  C19519  Saccharated iron oxide
  C12283  Saccharin
  C19520  Scarlet Red
  C01529  Selenium
  C19521  Semicarbazide hydrochloride
  C10391  Seneciphylline
  C10396  Senkirkine
  C19522  Sepiolite
  C00493  Shikimate
  C19572  Silica, amorphous
  C11172  Simazine
  C19523  Sodium chlorite
  C19599  Sodium diethyldithiocarbamate
  C07310  Spironolactone
  C19573  Styrene-acrylonitrile copolymers
  C19575  Styrene-butadiene copolymers
  C19524  Succinic anhydride
  C19525  Sudan I
  C19526  Sudan II
  C19527  Sudan III
  C19528  Sudan Brown RR
  C19529  Sudan Red 7B
  C07318  Sulfisoxazole
  C19530  Sulfamethazine
  C07315  Sulfamethoxazole
  C09306  Sulfur dioxide
  C19531  Sunset Yellow FCF
  C10409  Symphytine
  C13452  Tannic acid
  C07125  Temazepam
  C19532  Terpene polychlorinates
  C19533  2,2',5,5'-Tetrachlorobenzidine
  C14705  1,1,1,2-Tetrachloroethane
  C19534  1,1,2,2-Tetrachloroethane
  C14513  Tetrachlorvinphos
  C07480  Theobromine
  C07130  Theophylline
  C14415  Thiourea
  C11160  Thiram
  C01455  Toluene
  C08166  Toremifene
  C07971  Trichlorfon
  C11150  Trichloroacetate
  C19535  Trichloroacetonitrile
  C18246  1,1,1-Trichloroethane
  C19536  1,1,2-Trichloroethane
  C06771  Triethanolamine
  C19537  Triethylene glycol diglycidyl ether
  C14343  Trifluralin
  C19538  4,4',6-Trimethylangelicin (plus ultraviolet A radiation)
  C19539  2,4,5-Trimethylaniline
  C19540  2,4,6-Trimethylaniline
  C09314  4,5',8-Trimethylpsoralen
  C16391  2,4,6-Trinitrotoluene
  C19541  Triphenylene
  C19542  Triaziquone
  C19543  Tris(1-aziridinyl)phosphine oxide
  C07642  Triethylenemelamine
  C14445  Tris(2-chloroethyl)phosphate
  C19544  1,2,3-Tris(chloromethoxy)propane
  C19556  Tris(2-methyl-1-aziridinyl)phosphine oxide
  C09738  T-2 Toxin
  C19545  Vat Yellow 4
  C11626  Vinblastine sulfate
  C13974  Vincristine sulfate
  C19546  Vinyl chloride-vinyl acetate copolymer
  C14039  Vinylidene chloride
  C18992  Vinylidene chloride-vinyl chloride copolymer
  C19547  Vinylidene fluoride
  C19548  N-Vinyl-2-pyrrolidone
  C19549  Vinyl toluene
  C01628  Vitamin K
  C19550  Wollastonite
  C19551  Xylenes
  C11003  2,4-Xylidine
  C18993  2,5-Xylidine
  C19552  Yellow AB
  C19553  Yellow OB
  C18952  Zectran
  C09981  Zearalenone
  C19576  Zeolites (other than Erionite)
  C15232  Zineb
  C15229  Ziram
Mixtures / Group of agents
  Arsenobetaine and other organic arsenic compounds that are not metabolized in humans
  Bisulfites
  Bitumens, steam-refined, cracking-residue and air-refined
  Chloronitrobenzenes
  Chromium (III) compounds
  Crude oil
  Hypochlorite salts
  Iron sorbitol-citric acid complex
  Jet fuel
  Isopropyl oils
  Lead compounds, organic
  Mercury and inorganic mercury compounds
  Metabisulfites
  Nitrotoluenes
  Polychlorinated dibenzo-para-dioxins (other than 2,3,7,8- tetrachlorodibenzo-para-dioxin)
  Polychlorinated dibenzofurans
  Selenium and selenium compounds
  Talc not containing asbestos or asbestiform fibres
  Tetrakis(hydroxymethyl)phosphonium salts
  Vinylidene chloride-vinyl chloride copolymers
Exposure circimstances / Environment
  Calcium carbide production
  Electric fields, extremely low-frequency
  Electric fields, static
  Fluorides (inorganic, used in drinking-water)
  Hair colouring products (personal use of)
  Leather goods manufacture
  Leather tanning and processing
  Lumber and sawmill industries (including logging)
  5-Methylangelicin plus ultraviolet A radiation
  Paint manufacture (occupational exposure in)
  Pulp and paper manufacture
Infection
  Hepatitis D virus [VGNM:NC_001653]
  Human papillomavirus genus beta (except types 5 and 8) and genus gamma
  Human papillomavirus type 6 and 11
  Human T-cell lymphotropic virus type II
  Opisthorchis felineus (infection with)
  Schistosoma mansoni (infection with) [GN:smm]
Others
  Acrylic fibres
  Acrylonitrile-butadiene-styrene copolymers
  Anaesthetics, volatile
  Chlorinated drinking-water
  Coal dust
  Diesel fuels, distillate (light)
  Flat-glass and specialty glass (manufacture of)
  Fluorescent lighting
  Fuel oils, distillate (light)
  Fusarium graminearum, F. culmorum, and F. crookwellense, toxins derived from (zearalenone,deoxynivalenol, nivalenol, and fusarenone X)
  Fusarium sporotrichioides, toxins derived from (T-2 toxin)
  Glass filament, continuous
  Insulation glass wool
  Madder root (Rubia tinctorum)
  Magnetic fields, static
  Mate
  Microcystis extracts
  Mineral oils, highly-refined
  Modacrylic fibres
  Petroleum solvents
  Printing inks
  Proflavine salts
  Rock (stone) wool
  Slag wool
  Sulfites
  Tea

[Group 4: Probably not carcinogenic to humans]
Compound
  C06593  epsilon-Caprolactam
